One subsystem of iLJ478, a genome-scale metabolic model of Thermotoga maritima MSB8: 4 reactions and 3 genes.

reaction | equation | compartment | EC | gene rule | PMID
Myo-Inositol-1-phosphate synthase | D-Glucose 6-phosphate → L-myo-Inositol 1-phosphate | cytosol | - | TM1419 | -
CTP:Inositol-1-phosphate cytidylyltransferase | CTP + H+ + L-myo-Inositol 1-phosphate → CDP-Inositol + Diphosphate | cytosol | - | TM_1418 | -
Phospho-di-inositol-1-phosphate synthase | CDP-Inositol + L-myo-Inositol 1-phosphate → CMP + H+ + Phospho-di-myo-inositol 1,1' phosphate | cytosol | - | TM_1418 | -
Myo-inositol 1-phosphatase | H2O + Phospho-di-myo-inositol 1,1' phosphate → Di-myo-inositol 1,1' phosphate + Phosphate | cytosol | - | TM1415 | -

Genes: TM_1418, TM1415, TM1419

Subsystem: Inositol Metabolism